Signaling events mediated by HDAC Class III
Source: NCI Pathway Interaction Database, through Pathway Commons. Organism: Homo sapiens.
Genes (40): ACSS1, ACSS2, BAX, CDKN1A, CREBBP, EP300, FHL2, FOXO1, FOXO3, FOXO4, H1-4, H3-3A, H3-3B, H4C1, H4C11, H4C12, H4C13, H4C14, H4C15, H4C16, H4C2, H4C3, H4C4, H4C5, H4C6, H4C8, H4C9, HDAC4, HOXA10, KAT2B, MEF2D, MYOD1, PPARGC1A, SIRT1, SIRT2, SIRT3, TP53, TUBA1B, TUBB2A, XRCC6
Small molecules (1): 1-octadec-9-enoylglycero-3-phosphate
These relations were computed from reaction records, so a cited paper may support only one of the underlying steps.

Relations between its molecules:
1-octadec-9-enoylglycero-3-phosphate affects FHL2, FOXO1, SIRT1 [PMID 15692560].
CREBBP changes the state of FOXO4 [PMID 15126506, 15691653, 16012755]; H1-4 [PMID 15469825].
EP300 changes the state of FOXO3 [PMID 14976264]; FOXO4 [PMID 15126506, 15691653, 16012755]; H1-4 [PMID 15469825].
KAT2B changes the state of MYOD1 [PMID 12887892].
SIRT1 changes the state of ACSS2 [PMID 16790548]; FOXO3 [PMID 14976264, 20129246, 23665396, 25472572, 28688900]; H3-3A, H3-3B [PMID 12867036, 15469825, 18485871]; H4C1, H4C11, H4C12, H4C13, H4C14, H4C15, H4C16, H4C2, H4C3, H4C4, H4C5, H4C6, H4C8, H4C9 [PMID 15469825, 16648462, 18485871].
SIRT3 changes the state of ACSS1 [PMID 16788062].
SIRT1 controls transport of ACSS2 [PMID 16790548].
SIRT1 controls expression of CDKN1A [PMID 24451382, 27515134, 30139380, 31276434].
TP53 controls expression of CDKN1A [PMID 7664346, 7796420, 8242752, 8343963, 8943236, 8988173 and 78 more].
Found in complexes with one another: BAX, SIRT1, XRCC6.
Found in complexes with one another: FHL2, FOXO1, SIRT1 [PMID 15692560].
Found in complexes with one another: HDAC4, MEF2D, SIRT1.
Found in complexes with one another: KAT2B, MYOD1, SIRT1 [PMID 9659901].
Found in complexes with one another: EP300, SIRT1.
Found in complexes with one another: FOXO3, SIRT1 [PMID 14976264].
Found in complexes with one another: FOXO4, SIRT1.
Found in complexes with one another: H1-4, SIRT1.
Found in complexes with one another: PPARGC1A, SIRT1.
Found in complexes with one another: SIRT1, TP53 [PMID 11672523].
Found in complexes with one another: SIRT2, TUBA1B, TUBB2A.
Found in complexes with one another: HOXA10, SIRT2.